Enzyme: Transferred to 4.4.1.20
EC 2.5.1.37
Class: Transferases > Transferring alkyl or aryl groups, other than methyl groups > Transferring alkyl or aryl groups, other than methyl groups (only sub-subclass identified to date)

Comment:
* Transferred entry: leukotriene-C4 synthase. Now EC 4.4.1.20, leukotriene-C4 synthase. The enzyme was incorrectly classified as a transferase

History:
* EC 2.5.1.37 created 1989, deleted 2004
